2-keto-3-deoxygluconate
Mus musculus, Comparative Toxicogenomics Database, MeSH C002957

Effects on cell and tissue processes:
- [Diquat affects carboxylic acid metabolic process] which results in increased abundance of 2-keto-3-deoxygluconate, in Kidney (PMID 36851058)
